Pathway figure: Electrophoretic mobility shift assay (EMSA) and the predicted model for the process of melanin biosynthesis
Paper: The fungal‐specific transcription factor Vdpf influences conidia production, melanized microsclerotia formation and pathogenicity in Verticillium dahliae . Xiumei Luo, et al. Mol Plant Pathol. 2016 Dec;17(9):1364-1381. PMC6638448, F8
Text mining of the figure suggests these Homo sapiens genes: POU3F2, RPS27, ADCY2, GP2, PRKACG, ADCY3, GTPBP1, ADCY6, ADCY1, ADCY4, ADCY5, PRKAR1B, PRKAR2A, PRKAR2B, ADCY10, ADCY7, ADCY8, ADCY9, PRKAR1A, PRKACA, PRKACB

Caption: Electrophoretic mobility shift assay (EMSA) and the predicted model for the process of melanin biosynthesis. (A) EMSA for Vdpf (EGY18187.1) and the promoters of Ac, Pka, Mkk1, Mkh1, Gp1, Gp2 and Gp3. Ac represents the adenylate cyclase‐encoding gene, and Pka represents the cyclic adenosine monophosphate (cAMP)‐dependent protein kinase A (PKA)‐encoding gene; these genes are involved in the cAMP signalling pathway. Mkk1 and Mkh1 represent the mitogen‐activated protein (MAP) kinase kinase MKK1/SSP32 gene and the MAP kinase kinase kinase mkh1 gene, respectively, which play important roles in the MAP kinase signalling pathway. Gp1, Gp2 and Gp3 are genes that encode the G‐protein‐coupled receptor; they participate in the G‐protein‐mediated signalling pathway. The binding assays used 0, 3, 4 or 5 μL of purified Vdpf (EGY18187.1). The red arrow points to the shift bands. (B) Real‐time reverse transcription‐polymerase chain reaction (RT‐PCR) analysis of the signalling genes. The expression level was measured by Quantity One software. (C) Deducible signalling pathways in melanin synthesis. Chk1 and Mps1 are two MAP kinase genes involved in the MAP kinase signalling pathway. They have been demonstrated to be involved in melanin synthesis through the transcription factor Cmr1/Amr1. The purple arrows represent known results, and the black arrows represent results in this research study. The broken lines represent unconfirmed results. Three biological replicates (n = 3) were used for this study.
